Mad2l1 (MGI:MGI:1860374)
GO-CAM causal activity model. Organism: Mus musculus.

Annotated activities:
- Mad2l1 acts causally upstream of or within mitotic spindle assembly checkpoint signaling [sequence alignment: PMID 10892650]
- Mad2l1 acts causally upstream of or within mitotic spindle assembly checkpoint signaling (occurs in fibroblast) [mutant phenotype: PMID 11201745]
- Mad2l1 acts causally upstream of or within mitotic cell cycle checkpoint signaling [sequence orthology: GO_REF:0000008]
- Mad2l1 acts causally upstream of or within negative regulation of mitotic metaphase/anaphase transition [author statement supported by traceable reference: PMID 12147697]
- Mad2l1 acts causally upstream of or within mitotic sister chromatid segregation [mutant phenotype: PMID 10892650]
- Mad2l1 acts causally upstream of or within negative regulation of mitotic cell cycle [sequence orthology: GO_REF:0000008]
Other statements:
- Mad2l1 (located in chromosome) [direct assay: PMID 17325031]
- Mad2l1 (located in chromosome, centromeric region) [direct assay: PMID 12355205]
- Mad2l1 (located in cytoplasm) [direct assay: PMID 17504913]
- Mad2l1 (located in kinetochore (part of 2-cell stage embryo)) [direct assay: PMID 19376971]
- Mad2l1 (located in kinetochore (part of fibroblast)) [direct assay: PMID 19075002]
- Mad2l1 (located in kinetochore) [direct assay: PMID 10964468]
- Mad2l1 (located in nucleus (part of embryonic stem cell; existence starts and ends during mitotic interphase)) [direct assay: PMID 26919979]
- Mad2l1 (located in spindle pole) [direct assay: PMID 10964468]